Pathway figure: Simplified 13-hydroxylation pathway of GA biosynthesis in vegetative tissue of pea
Paper: Thermoperiodic Stem Elongation Involves Transcriptional Regulation of Gibberellin Deactivation in Pea. Jon Anders Stavang, et al. Plant Physiol. 2005 Aug;138(4):2344-2353. PMC1183420, F1
Candidate Homo sapiens genes, from OCR of the figure and alias matching: CPP, SLN, IH

Caption: Simplified 13-hydroxylation pathway of GA biosynthesis in vegetative tissue of pea. The enzymes that are cloned and characterized in pea are underlined. Corresponding mutants are given in parentheses. Diurnal steady-state expression of the characterized genes in response to diurnal temperature alternations has been investigated in this study.
